MNXR187827: protein-N(pi)-phosphohistidine--2-O-alpha-mannosyl-D-glycerate phosphotransferase

Reaction: H(+) [side 1] + N(pros)-phospho-L-histidine residue [side 1] + (2R)-2-O-(alpha-D-mannosyl)-glycerate [side 2] = Protein-Histidines [side 1] + (2R)-2-O-(6-phospho-alpha-D-mannosyl)-glycerate [side 1]
Mass and charge balanced. Transport between compartments.
EC numbers: 2.7.1.195 (protein-N(pi)-phosphohistidine--2-O-alpha-mannosyl-D-glycerate phosphotransferase)

The same reaction in each source database:
- ModelSEED rxn48132: alpha-Mannosylglycerate [outside] + PTSH-PHOSPHORYLATED [inside] = 2(alpha-D-Mannosyl-6-phosphate)-D-glycerate [inside] + Protein-Histidines [inside]
